EC 1.14.12.11: toluene dioxygenase

Other names: toluene 1,2-dioxygenase
Class: Oxidoreductases (EC 1.-.-.-) > Acting on paired donors, with incorporation or reduction of molecular oxygen. The oxygen incorporated need not be derived from O2 (EC 1.14.-.-) > With NADH or NADPH as one donor, and incorporation of two atoms of oxygen into one donor (EC 1.14.12.-)
Reaction catalysed:
- toluene + NADH + O2 + H(+) = (1S,2R)-3-methylcyclohexa-3,5-diene-1,2-diol + NAD(+)
Rhea reactions: toluene + NADH + O2 + H(+) = (1S,2R)-3-methylcyclohexa-3,5-diene-1,2-diol + NAD(+) (RHEA:16737)
Comments:
- A system, containing a reductase which is an iron-sulfur flavoprotein (FAD), an iron-sulfur oxygenase, and a ferredoxin.
- Some other aromatic compounds, including ethylbenzene, 4-xylene and some halogenated toluenes, are converted into the corresponding cis-dihydrodiols.
Cofactors recorded on its proteins: [2Fe-2S] cluster (4), Fe cation (4)
Pathways recorded on its proteins:
- Aromatic compound metabolism; benzene degradation; catechol from benzene (4)
- Xenobiotic degradation; toluene degradation (4)
- Xenobiotic degradation; xylene degradation (4)

Swiss-Prot proteins (4 in 2 organisms):
- Pseudomonas putida (Arthrobacter siderocapsulatus): bnzA (P0C618), bnzB (P0C619)
- Pseudomonas putida (strain ATCC 700007 / DSM 6899 / JCM 31910 / BCRC 17059 / LMG 24140 / F1): bnzA (A5W4F2), bnzB (A5W4F1)
